Gene cluster studied by experiment.
Organism: feces metagenome
Genome: LT796702, 173-31111
Loci: SJX74171.1-SJX74199.1
Evidence: fosmid library screen
PMID: 29601586

Genes in order:

SJX74171.1, 174-407 (+)
SJX74172.1, 461-946 (+)
SJX74188.1, 18734-18961 (+)
SJX74189.1, 19264-20619 (+)
SJX74190.1, 20671-21309 (+)
SJX74191.1, 21266-21436 (-)
SJX74192.1, 21700-22377 (+)
SJX74194.1, 24973-25101 (-)
SJX74198.1, 30441-30659 (+)
SJX74199.1, 30656-31111 (+)
SJX74173.1, 1147-2649 (-)
SJX74174.1, 2667-3122 (-)
SJX74175.1, 3125-3709 (-)
SJX74176.1, 3706-4896 (-): CAZyme, GH43_17
SJX74177.1, 4903-6099 (-): signal transduction protein, Aminotran_1_2
SJX74178.1, 6403-7761 (+): signal transduction protein, PALP
SJX74179.1, 7773-9665 (+)
SJX74180.1, 9686-11071 (+)
SJX74181.1, 11584-11751 (+)
SJX74182.1, 11760-12041 (+)
SJX74183.1, 12226-13284 (+): CAZyme, GH26
Beta-1%2C4-mannanase, 13302-14270 (+)
SJX74185.1, 14337-16172 (+)
SJX74186.1, 16198-17172 (+): CAZyme, GH16
SJX74187.1, 17255-18616 (+)
SJX74193.1, 22380-24992 (-)
SJX74195.1, 25222-28920 (+)
SJX74197.1, 30009-30182 (+)
SJX74196.1, 28946-29968 (+): transporter, TC 3.A.1.2.5

The entry described above is beta-glucan degradation locus of feces metagenome (PUL0049).